3-chloro-3,5-cyclohexadiene-l,2-diol-1-carboxylate (cpd22737) in ModelSEED biochemistry

formula C7H6ClO4, charge -1, mass 190.0; SMILES O=C([O-])[C@@]1(O)C=CC=C(Cl)[C@@H]1O; InChIKey IZIIPKDSDITVCR-CAHLUQPWSA-M

MetaCyc CPD-10618

Formed in:
- NADH + O2 + H+ + 3-chlorobenzoate => NAD + 3-chloro-3,5-cyclohexadiene-l,2-diol-1-carboxylate (rxn25900, EC 1.14.12.-)
Consumed in:
- NAD + 3-chloro-3,5-cyclohexadiene-l,2-diol-1-carboxylate => NADH + CO2 + 3-Chlorocatechol (rxn25902, EC 1.3.1.-)